Putrescine biosynthesis via agmatine pathway: steps and enzymes across species

Class: Amine and polyamine biosynthesis. Curated in 101 organisms.

Sub-pathway: N-carbamoylputrescine from agmatine
Step 1 of 1:
- Agmatine deiminase (EC 3.5.3.12), 16 proteins: agmatine + H2O = N-carbamoylputrescine + NH4(+)

Sub-pathway: putrescine from N-carbamoylputrescine (amidase route)
Step 1 of 1:
- N-carbamoylputrescine amidase (EC 3.5.1.53), 4 proteins: N-carbamoylputrescine + H2O + 2 H(+) = putrescine + NH4(+) + CO2

Sub-pathway: putrescine from N-carbamoylputrescine (transferase route)
Step 1 of 1:
- Putrescine carbamoyltransferase (EC 2.1.3.6), 13 proteins: carbamoyl phosphate + putrescine = N-carbamoylputrescine + phosphate + H(+)

Sub-pathway: putrescine from agmatine
Step 1 of 1:
- Agmatinase (EC 3.5.3.11), 66 proteins: agmatine + H2O = urea + putrescine
- Arginase 1, mitochondrial (EC 3.5.3.1, 3.5.3.11), 3 proteins: L-arginine + H2O = urea + L-ornithine; agmatine + H2O = urea + putrescine
- Arginase 2, chloroplastic/mitochondrial (EC 3.5.3.1, 3.5.3.11), 2 proteins: L-arginine + H2O = urea + L-ornithine; agmatine + H2O = urea + putrescine
- Arginase, mitochondrial (EC 3.5.3.1, 3.5.3.11), 1 protein: L-arginine + H2O = urea + L-ornithine; agmatine + H2O = urea + putrescine
- Agmatinase, mitochondrial (EC 3.5.3.11), 1 protein: agmatine + H2O = urea + putrescine
